Type: natural product

Targets:
Nav1.1 [SCN1A] (channel blocker, pore blocker, family selective; human)
Nav1.1 [Scn1a] (channel blocker, pore blocker; pKd 8.0; rat; PMID 9437003)
Nav1.2 [Scn2a] (channel blocker, pore blocker, family selective; pIC50 8.0; rat; PMID 15815630)
Nav1.3 [SCN3A] (channel blocker, pore blocker, family selective; pIC50 8.4; human; PMID 11122339)
Nav1.4 [SCN4A] (channel blocker, pore blocker, family selective; pIC50 7.6; human; PMID 8058462)
Nav1.4 [Scn4a] (channel blocker, pore blocker; pIC50 8.3; rat; PMID 2559760)
Nav1.5 [Scn5a] (channel blocker, pore blocker, family selective; pKd 5.8; rat; PMID 8967455, 2175715)
Nav1.6 [Scn8a] (channel blocker, pore blocker, family selective; pIC50 9.0; rat; PMID 9603190)
Nav1.6 [Scn8a] (channel blocker, pore blocker; pIC50 8.2; mouse; PMID 9698304)
Nav1.7 [Scn9a] (channel blocker, pore blocker; pIC50 8.4; rat; PMID 9169448)
Nav1.7 [SCN9A] (channel blocker, pore blocker, family selective; pIC50 7.6; human; PMID 7720699)
Nav1.8 [Scn10a] (channel blocker, pore blocker, family selective; pIC50 4.2; rat; PMID 8538791)
Nav1.9 [Scn11a] (channel blocker, pore blocker, family selective; pIC50 4.4; rat; PMID 10594087)

Ligand: tetrodotoxin